Schematic diagram showing how RvD1 increases the macrophage phagocytosis of apoptotic T cells to induce TGFB, promoting inflammation resolution and disease recovery in EAN
Resolvin D1 Programs Inflammation Resolution by Increasing TGF-β Expression Induced by Dying Cell Clearance in Experimental Autoimmune Neuritis. Bangwei Luo, et al. J Neurosci. 2016 Sep 14;36(37):9590-9603. PMC6601942, F8

Schematic diagram showing how RvD1 increases the macrophage phagocytosis of apoptotic T cells to induce TGF-β, promoting inflammation resolution and disease recovery in EAN. RvD1, its synthetic enzyme, and its receptor were greatly increased in the PNS during the recovery stage of EAN. The enhanced RvD1 pathway promoted the macrophage phagocytosis of apoptotic T cells in the PNS, resulting in reduced apoptotic T-cell accumulation and the up-regulation of TGF-β by macrophages. The induced TGF-β enhanced Treg cell counts and inflammation resolution in the PNS, leading to disease recovery in EAN rats.

Possible Homo sapiens genes, matched automatically to the figure's text: TGFB3, TGFB2, TGFB1, HSH2D
